FCGRT (Homo sapiens): relations recorded in Comparative Toxicogenomics Database
Pathway Commons computed the links between genes from records about chemicals. Many just mean that two genes share a chemical or a treatment in the cited papers.

FCGRT has its expression controlled by INS [PMID 28628672].
FCGRT is affected by 17beta-estradiol [PMID 14664709, 31614463]; 3-isobutyl-1-methyl-7H-xanthine [PMID 28628672]; 4,4'-sulfonyldiphenol [PMID 30616060, 31601247]; Aflatoxin B2 alpha [PMID 30157460]; N-methyl-4-phenylpyridinium [PMID 24810058]; N-methyl-N'-nitro-N-nitrosoguanidine [PMID 12634122]; Selenium [PMID 19244175]; aflatoxin B1 [PMID 20106945, 27153756, 30157460]; all-trans-retinoic acid [PMID 16054129, 33167477]; benzo[a]pyrene [PMID 19770486, 20106945, 27901495, 32234424]; benzo[e]pyrene [PMID 30157460]; bis(2-ethylhexyl) phthalate [PMID 31163220]; bisphenol A [PMID 28628672, 30903817, 31601247]; bisphenol F [PMID 28628672]; cisplatin [PMID 27392435]; copper(II) sulfate [PMID 19549813]; cyclosporin A [PMID 20106945, 25562108, 27989131]; dexamethasone [PMID 28628672]; diuron [PMID 35967413]; indometacin [PMID 28628672]; methapyrilene [PMID 30157460]; ozone [PMID 35430440]; paracetamol [PMID 29067470]; perfluorooctanoic acid [PMID 26879310]; silicon dioxide [PMID 25895662].
FCGRT is affected by sulindac sulfide [PMID 16184548]; temozolomide [PMID 31758290]; valproic acid [PMID 25979313, 29154799]; zoledronic acid [PMID 24714768].